Exosome-liposome hybrid nanoparticle codelivery of TP and miR497 conspicuously overcomes chemoresistant ovarian cancer
Exosome-liposome hybrid nanoparticle codelivery of TP and miR497 conspicuously overcomes chemoresistant ovarian cancer. Longxia Li, et al. J Nanobiotechnology. 2022;20:50. PMC8787930, F1

Diagram of the formative process and mechanism of action of miR497/TP-HENPs. miR497/TP-HENPs were synthesized by membrane fusion and biomineralization methods. First, liposomes were synthesized by assembly with DSPE-PEG1k-cRGD, phosphatidylcholine (PC), cholesterol and encapsulated TP. Then, liposomes and exosomes were fused by membrane fusion. Finally, CaP adsorbed miR497 on the surface of nanoparticles. The mechanisms by which miR497/TP-HENPs operated in OC cells were as follows: a the enhanced permeability and retention (EPR) effect were generated from the nanoscale size of the nanoplatforms, b the homing targeting of exosomes and cRGD further enhanced the targeting efficiency of nanoparticles, c CD47 on the exosome surface avoided nanoparticle clearance by the MPS system, d miR497 and TP synergistically inhibited the PI3K/AKT/mTOR pathway, e TP stimulated ROS production, and f TP modulated polarization of M2 macrophages into M1 macrophages, synergistically overcoming OC resistance

Text mining of the figure suggests these Homo sapiens genes: PC, CD47, MIR497
